# SLC6A2
Type: protein
Organism: Homo sapiens
Identifier: P23975
Protein name: Sodium-dependent noradrenaline transporter

Curated causal relations that act on it:
1. (S)-duloxetine (chemical) down-regulates the activity of SLC6A2 by chemical inhibition.
  Evidence (PMID 18387300; in vitro): Selective inhibition of serotonin (5-HT) and noradrenaline (NA) reuptake (SNRI) has been shown to be an attractive dual pharmacology approach for the treatment of a number of diseases.1,2 For example, dual 5- HT/NA reuptake inhibitor duloxetine (1) has shown clinical efficacy in the treatment of depression, pain, and urinary incontinence.
2. Norzotepine (chemical) down-regulates the activity of SLC6A2 by chemical inhibition.
  Evidence (PMID 20223878; Homo sapiens, HEK-293 cell): These results collectively demonstrate that norZTP exerts more potent inhibitory action than ZTP on norepinephrine transporters both in vitro and in vivo, presumably accounting for its antidepressant-like effect and low EPS propensity.
3. Phenelzine (chemical) down-regulates the activity of SLC6A2 by chemical inhibition.
  Evidence (PMID 9537821; Homo sapiens, HEK-293 cell): At the human norepinephrine transporter, among the antidepressants desipramine was the most potent with a KD=0.83±0.05 nM. All the tetracyclic antidepressants, except mirtazapine, which is a structural analog of mianserin, were more potent at the norepinephrine transporter than at the serotonin transporter. Tomoxetine, considered from animal data to be very selective for the norepinephrine transporter, had high affinity for the human norepinephrine transporter (KD=2.03±0.06 nM). However, at the human serotonin transporter, tomoxetine was nearly as potent and close to that for dothiepin and venlafaxine. Venlafaxine, considered a serotonin and norepinephrine re-uptake inhibitor based on animal data, was very weak at the human norepinephrine transporter. Its KD value was 5× less that than for norepinephrine. All of the serotonin selective re-uptake inhibitors, with the exception of paroxetine, were also weak at the human norepinephrine transporter.
4. atomoxetine (chemical) down-regulates the activity of SLC6A2 by chemical inhibition.
  Evidence (PMID 9871604; in vitro): The gamma-amino alcohol/ether unit contained in venlafaxine, 2 fluoxetine, 3 and tomoxetine 3 has been prepared by a sequence of nitrile aldol reaction and nitrile reduction. Equilibrium dissociation constants KD for binding of (_+)-2 and (_+)-3 to hSERT, hNET, and hDAT are given in Table 2.
5. clomipramine (chemical) down-regulates the activity of SLC6A2 by chemical inhibition.
  Evidence (PMID 9537821; Homo sapiens, HEK-293 cell): At the human norepinephrine transporter, among the antidepressants desipramine was the most potent with a KD=0.83±0.05 nM. All the tetracyclic antidepressants, except mirtazapine, which is a structural analog of mianserin, were more potent at the norepinephrine transporter than at the serotonin transporter. Tomoxetine, considered from animal data to be very selective for the norepinephrine transporter, had high affinity for the human norepinephrine transporter (KD=2.03±0.06 nM). However, at the human serotonin transporter, tomoxetine was nearly as potent and close to that for dothiepin and venlafaxine. Venlafaxine, considered a serotonin and norepinephrine re-uptake inhibitor based on animal data, was very weak at the human norepinephrine transporter. Its KD value was 5× less that than for norepinephrine. All of the serotonin selective re-uptake inhibitors, with the exception of paroxetine, were also weak at the human norepinephrine transporter.
6. dothiepin (chemical) down-regulates the activity of SLC6A2 by chemical inhibition.
  Evidence (PMID 9537821; Homo sapiens, HEK-293 cell): At the human norepinephrine transporter, among the antidepressants desipramine was the most potent with a KD=0.83±0.05 nM. All the tetracyclic antidepressants, except mirtazapine, which is a structural analog of mianserin, were more potent at the norepinephrine transporter than at the serotonin transporter. Tomoxetine, considered from animal data to be very selective for the norepinephrine transporter, had high affinity for the human norepinephrine transporter (KD=2.03±0.06 nM). However, at the human serotonin transporter, tomoxetine was nearly as potent and close to that for dothiepin and venlafaxine. Venlafaxine, considered a serotonin and norepinephrine re-uptake inhibitor based on animal data, was very weak at the human norepinephrine transporter. Its KD value was 5× less that than for norepinephrine. All of the serotonin selective re-uptake inhibitors, with the exception of paroxetine, were also weak at the human norepinephrine transporter.
7. levomilnacipran (chemical) down-regulates the activity of SLC6A2 by chemical inhibition.
  Evidence (PMID 18468895; Homo sapiens, HEK-293 cell): Studies on a series of milnacipran analogs containing a heteroaromatic group as potent norepinephrine and serotonin transporter inhibitors
8. lofepramine (chemical) down-regulates the activity of SLC6A2 by chemical inhibition.
  Evidence (PMID 9537821; Homo sapiens, HEK-293 cell): At the human norepinephrine transporter, among the antidepressants desipramine was the most potent with a KD=0.83±0.05 nM. All the tetracyclic antidepressants, except mirtazapine, which is a structural analog of mianserin, were more potent at the norepinephrine transporter than at the serotonin transporter. Tomoxetine, considered from animal data to be very selective for the norepinephrine transporter, had high affinity for the human norepinephrine transporter (KD=2.03±0.06 nM). However, at the human serotonin transporter, tomoxetine was nearly as potent and close to that for dothiepin and venlafaxine. Venlafaxine, considered a serotonin and norepinephrine re-uptake inhibitor based on animal data, was very weak at the human norepinephrine transporter. Its KD value was 5× less that than for norepinephrine. All of the serotonin selective re-uptake inhibitors, with the exception of paroxetine, were also weak at the human norepinephrine transporter.
9. nefazodone (chemical) down-regulates the activity of SLC6A2 by chemical inhibition.
  Evidence (PMID 9871604; in vitro): Equilibrium dissociation constants KD for binding of (_+)-2 and (_+)-3 to hSERT, hNET, and hDAT are given in Table 2. Nefazodone has similar affinities at hSERT, hNET, and hDAT, but has low potency
10. nisoxetine (chemical) down-regulates the activity of SLC6A2 by chemical inhibition.
  Evidence (PMID 18487050; Homo sapiens, HEK-293 cell): For [3H]paroxetine, [3H]citalopram, [3H]nisoxetine, and [3H]WIN35,428 the following KD values were obtained on the human monoamine transporters hSERT, hNET, and hDAT by homologous competition experiments: 0.69 nM [3H]paroxetine, 4.46 nM [3H]citalopram, 6.77 nM [3H]nisoxetine, and 24.1 [3H]WIN35,428.
11. protriptyline (chemical) down-regulates the activity of SLC6A2 by chemical inhibition.
  Evidence (PMID 9537821; Homo sapiens): At the human norepinephrine transporter, among the antidepressants desipramine was the most potent with a KD=0.83±0.05 nM. All the tetracyclic antidepressants, except mirtazapine, which is a structural analog of mianserin, were more potent at the norepinephrine transporter than at the serotonin transporter. Tomoxetine, considered from animal data to be very selective for the norepinephrine transporter, had high affinity for the human norepinephrine transporter (KD=2.03±0.06 nM). However, at the human serotonin transporter, tomoxetine was nearly as potent and close to that for dothiepin and venlafaxine. Venlafaxine, considered a serotonin and norepinephrine re-uptake inhibitor based on animal data, was very weak at the human norepinephrine transporter. Its KD value was 5× less that than for norepinephrine. All of the serotonin selective re-uptake inhibitors, with the exception of paroxetine, were also weak at the human norepinephrine transporter.
12. trimipramine (chemical) down-regulates the activity of SLC6A2 by chemical inhibition.
  Evidence (PMID 9537821; Homo sapiens): At the human norepinephrine transporter, among the antidepressants desipramine was the most potent with a KD=0.83±0.05 nM. All the tetracyclic antidepressants, except mirtazapine, which is a structural analog of mianserin, were more potent at the norepinephrine transporter than at the serotonin transporter. Tomoxetine, considered from animal data to be very selective for the norepinephrine transporter, had high affinity for the human norepinephrine transporter (KD=2.03±0.06 nM). However, at the human serotonin transporter, tomoxetine was nearly as potent and close to that for dothiepin and venlafaxine. Venlafaxine, considered a serotonin and norepinephrine re-uptake inhibitor based on animal data, was very weak at the human norepinephrine transporter. Its KD value was 5× less that than for norepinephrine. All of the serotonin selective re-uptake inhibitors, with the exception of paroxetine, were also weak at the human norepinephrine transporter.
13. venlafaxine (chemical) down-regulates the activity of SLC6A2 by chemical inhibition.
  Evidence (PMID 20378347; Canis lupus familiaris): The cycloalkanol ethylamine scaffold was successfully utilized in the discovery and development of dual serotonin (5-HT)/norepinephrine (NE) reuptake inhibitors (SNRIs).1 Drugs such as venlafaxine (1) and duloxetine (2) possessing norepinephrine reuptake inhibition, either selectively or in combination with serotonin reuptake inhibition were approved for major depressive disorder (MDD).
14. zotepine (chemical) down-regulates the activity of SLC6A2 by chemical inhibition.
  Evidence (PMID 20223878; Homo sapiens): These results collectively demonstrate that norZTP exerts more potent inhibitory action than ZTP on norepinephrine transporters both in vitro and in vivo, presumably accounting for its antidepressant-like effect and low EPS propensity.
15. PAK1 (Serine/threonine-protein kinase PAK 1) down-regulates the activity of SLC6A2 by phosphorylation.
  Evidence (PMID 15684429; Homo sapiens): PAK1 negatively regulates the activity of the Rho exchange factor NET1. Specifically, PAK1 phosphorylates NET1 on three sites in vitro : serines 152, 153, and 538.